ZWINT (ZW10 interactor)
Signalling relations curated in SPIKE. Organism: Homo sapiens.

Interacts with: MIS12 (Y2H) [PMID 17145710]; PMF1 (Y2H) [PMID 17145710]; DSN1 (Y2H) [PMID 17145710]; ZW10 (Y2H) [PMID 17145710]; BECN1 (IP) [PMID 20562859]; KNL1 (Y2H) [PMID 17145710]; BUB1B (Y2H) [PMID 17145710]; SPC24 (Y2H) [PMID 17145710]; NDC80 (Y2H) [PMID 17145710]; CETN3 (Y2H) [PMID 17145710]; MAD2L1 (Y2H) [PMID 17145710]